Pathway figure: Genes and pathways identified from GWAS and/or studies of monogenic allergy-related diseases
Paper: Genetics of allergy and allergic sensitization: common variants, rare mutations. Klaus Bønnelykke, et al. Curr Opin Immunol. 2015 Oct;36:115-126. PMC4610744, F1
Automatic matches of the figure's words to Homo sapiens gene names (unchecked): PLCG2, STAT3, IL33R, STAT6, PGM3, IL2, IL2RB, IL6R, IL13, IL33, BCL6, DOCK8, WAS, COTL1, GATA3, NFATC2, RORA, IKZF4, FOXP3, FOXA1, MYC, KLF13, SMAD3, TGFBR1, TGFBR2, LRRC32, CDHR3, CDSN, DSG1, FLG, SPINK5, TSLP, LPP, CAPN14, OVOL1, TLR1, TLR10, TLR6, PTGER4

Caption: Genes and pathways identified from GWAS and/or studies of monogenic allergy-related diseases. Genes identified from GWAS are in bold while genes identified from studies of monogenic diseases are in normal font. A generic cell as well as the skin/mucosal barrier are depicted in order to illustrate the cellular location of gene products. For loci with multiple associated genes where one or more genes have a demonstrated function relevant for atopic disease, only these well-established genes are shown for clarity. It should be noted that the genes and pathways named in this figure might not represent the true causal gene or pathway associated with a given locus since these have not been definitively established for many GWAS findings.GWAS results have been aggregated from the most powerful GWAS (>3 genome-wide significant loci) on allergy/allergic sensitization, eczema, asthma, and eosinophilic esophagitis: Allergy/allergic sensitization: Ramasamy A, 2011, J Allergy Clin Immunol; Hinds DA, 2013, Nat Genet; Ferreira MA, 2013, J Allergy Clin Immunol; Bønnelykke K, 2013, Nat Genet. Eczema: Paternoster L, 2011, Nat Genet; Hirota T, 2012, Nat Genet; Weidinger S, 2013, Hum Mol Genet; Ellinghaus D, 2013, Nat Genet. Asthma: Moffatt MF, 2010, N Engl J Med; Hirota T, 2011, Nat Genet; Torgerson DG, 2011, Nat Genet; Wan YI, 2012, Thorax; Ferreira MA, 2013, J Allergy Clin Immunol. Eosinophilic esophagitis: Rothenberg ME, 2010, Nat Genet; Kottyan LC, 2014, Nat Genet; Sleiman PM, 2014, Nat Commun.
